# (2E,6E)-farnesyl-diphosphate diphosphate-lyase (cyclizing, 5-hydroxy-alpha-gurjunene-forming)
KEGG reaction R11849

[Equation]
trans,trans-Farnesyl diphosphate + H2O <=> 5-Hydroxy-alpha-gurjunene + Diphosphate

[Compounds]
- H2O (C00001, H2O)
- Diphosphate (C00013, H4P2O7)
- trans,trans-Farnesyl diphosphate (C00448, C15H28O7P2)
- 5-Hydroxy-alpha-gurjunene (C21710, C15H26O)

[Enzymes]
- 5-hydroxy-alpha-gurjunene synthase (EC 4.2.3.184)

[Cross-references]
- RHEA: 54383
